Data on one enzyme class from the literature (BRENDA) (part 1 of 3)
Reaction: NAD+ + protein L-arginine = nicotinamide + Nomega-(ADP-D-ribosyl)-protein-L-arginine

Moss, J.; Stanley, S.J.; Oppenheimer, N.J. Substrate specificity and partial purification of a stereospecific NAD- and guanidine-dependent ADP-ribosyltransferase from avian erythrocytes (1979), J. Biol. Chem., 254, 8891-8894.
Organisms: Meleagris gallopavo
Substrates and products: agmatine + NAD+ -> nicotinamide + ?; arginine + NAD+ -> nicotinamide + ADP-ribose-L-arginine; guanidine + NAD+ -> nicotinamide + ?; guanidinobutyrate + NAD+ -> nicotinamide + ?; guanidinopropionate + NAD+ -> nicotinamide + ?; L-arginine methyl ester + NAD+ -> nicotinamide + Nomega-(ADP-D-ribosyl)-L-arginine; L-arginine methyl ester + NADP+ -> nicotinamide + N2-(2'-phospho-ADP-D-ribosyl)-L-arginine
Cofactors: NAD+; NADP+
Inhibitors (-): glycerol
KM: 0.03 mM for NAD+
Source tissue: erythrocyte
Stability: highly unstable both in routine storage and in assay, can be stabilized by addition of 30-50% glycerol to the storage buffer and by addition of nontransferase protein to the assay

Moss, J.; Stanley, S.J.; Watkins, P.A. Isolation and properties of an NAD- and guanidine-dependent ADP-ribosyltransferase from turkey erythrocytes (1980), J. Biol. Chem., 255, 5838-5840.
Organisms: Meleagris gallopavo
Substrates and products: L-arginine methyl ester + NADP+ -> nicotinamide + N2-(2'-phospho-ADP-D-ribosyl)-L-arginine
Cofactors: NAD+
Inhibitors (-): nicotinamide; theophylline; thymidine
Specific activity: 353 µmol/min/mg
Source tissue: erythrocyte
Subunits: x * 28300, SDS-PAGE
Molecular weight: 28300 Da (x * 28300, SDS-PAGE)
Stability: both propylene glycol and NaCl stabilize

Yost, D.A.; Moss, J. Amino acid-specific ADP-ribosylation. Evidence for two distinct NAD:arginine ADP-ribosyltransferases in turkey erythrocytes (1983), J. Biol. Chem., 258, 4926-4929.
Organisms: Meleagris gallopavo
Substrates and products: bovine serum albumin + NAD+ -> nicotinamide + ? (poor ADP-ribose acceptor); histone + NAD+ -> nicotinamide + ?; L-arginine methyl ester + NADP+ -> nicotinamide + N2-(2'-phospho-ADP-D-ribosyl)-L-arginine; lysozyme + NAD+ -> nicotinamide + ?; ovalbumin + NAD+ -> nicotinamide + ? (poor ADP-ribose acceptor); polyarginine + NAD+ -> nicotinamide + ?; polylysine + NAD+ -> nicotinamide + ? (poor ADP-ribose acceptor)
Cofactors: NAD+
KM: 0.036 mM for NAD+; 3 mM for Arginine methyl ester
Specific activity: 53 µmol/min/mg
Source tissue: erythrocyte
Subunits: monomer (x * 32000, SDS-PAGE)
Molecular weight: 32000 Da (gel filtration)
Purification: NAD:arginine ADP-ribosyltransferase B

Moss, J.; Vaughan, M. NAD: arginine mono-ADP-ribosyltransferases from animal cells (1984), Methods Enzymol., 106, 430-437.
Organisms: Meleagris gallopavo
Substrates and products: L-arginine methyl ester + NADP+ -> nicotinamide + N2-(2'-phospho-ADP-D-ribosyl)-L-arginine
Cofactors: NAD+ (NAD+ is preferred over NADP+, NAD:arginine ADP-ribosyltransferase A); NADP+ (NAD+ is preferred over NADP+, NAD:arginine ADP-ribosyltransferase A)
Activators (+): Br- (activates NAD:arginine ADP-ribosyltransferase A); Cl- (activates NAD:arginine ADP-ribosyltransferase A, NaCl is maximally effective at 250 mM); F- (activates NAD:arginine ADP-ribosyltransferase A); histone (increases activity in absence of salt); lysophosphatidylcholine (increases activity in the order of declining effectiveness C18, C16, C14, C12, C10, C8, NAD:arginine ADP-ribosyltransferase A); PO43- (activates NAD:arginine ADP-ribosyltransferase A); SCN- (activates NAD:arginine ADP-ribosyltransferase A, NaSCN is maximally effective at 100 mM)
KM: 0.015 mM for NAD+ (NAD:arginine ADP-ribosyltransferase A); 0.036 mM for NAD+ (NAD:arginine ADP-ribosyltransferase B); 1.3 mM for Arginine methyl ester (in presence of 250 mM NaCl, NAD:arginine ADP-ribosyltransferase A); 3 mM for Arginine methyl ester (NAD:arginine ADP-ribosyltransferase B)
Specific activity: 53 µmol/min/mg (NAD:arginine ADP-ribosyltransferase B); 353 µmol/min/mg (NAD:arginine ADP-ribosyltransferase A)
Source tissue: erythrocyte
Subunits: x * 32000, NAD:arginine ADP-ribosyltransferase B, SDS-PAGE; monomer (1 * 28000, NAD:arginine ADP-ribosyltransferase A, SDS-PAGE)
Molecular weight: 25300 Da (NAD:arginine ADP-ribosyltransferase A, gel filtration); 28000 Da (1 * 28000, NAD:arginine ADP-ribosyltransferase A, SDS-PAGE); 32000 Da (x * 32000, NAD:arginine ADP-ribosyltransferase B, SDS-PAGE)
Storage: 0-4°C, 50 mM sodium phosphate, pH 7.1, 100 mM NaCl, NAD:arginine ADP-ribosyltransferase B, stable
Purification: NAD:arginine ADP-ribosyltransferase A; NAD:arginine ADP-ribosyltransferase B

Terashima, M.; Mishima, K.; Yamada, K.; Wakutani, T.; Shimoyama, M. ADP-ribosylation of actins by arginine-specific ADP-ribosyltransferase purified from chicken heterophils (1992), Eur. J. Biochem., 204, 305-311.
Organisms: Gallus gallus
Natural substrates and products: actin + NAD+ -> nicotinamide + ? (the ADP ribosylation of actin in the heterophils may be involved in the cellular processes such as phagocytosis, secretion and migration)
Substrates and products: actin + NAD+ -> nicotinamide + ? (non-muscle beta/gamma actin, skeletal muscle alpha actin, smooth muscle gamma actin); NAD+ + alpha-actin-L-arginine -> nicotinamide + Nomega-(ADP-D-ribosyl)-alpha-actin-L-arginine (skeletal muscle alpha actin); NAD+ + beta/gamma-actin-L-arginine -> nicotinamide + Nomega-(ADP-D-ribosyl)-beta/gamma-actin-L-arginine (non-muscle beta/gamma actin); NAD+ + gamma-actin-L-arginine -> nicotinamide + Nomega-(ADP-D-ribosyl)-gamma-actin-L-arginine (smooth muscle gamma actin)
KM: 0.0025 mM for alpha-actin-L-arginine; 0.01 mM for gamma-actin-L-arginine; 0.015 mM for beta/gamma-actin-L-arginine; 0.02 mM for NAD+ (reaction with gamma-actin); 0.03 mM for NAD+ (reaction with beta/gamma-actin); 0.035 mM for NAD+ (reaction with alpha-actin)
pH optimum: 8.5

Watkins, P.A.; Moss, J. Effects of nucleotides on activity of a purified ADP-ribosyltransferase from turkey erythrocytes (1982), Arch. Biochem. Biophys., 216, 74-80.
Organisms: Meleagris gallopavo
Substrates and products: beta-lactoglobulin + NAD+ -> nicotinamide + ?; bovine plasma albumin + NAD+ -> nicotinamide + ?; DNase I + NAD+ -> nicotinamide + ?; histone f1 + NAD+ -> nicotinamide + ?; histone f2a + NAD+ -> nicotinamide + ?; histone f2b + NAD+ -> nicotinamide + ?; histone f3 + NAD+ -> nicotinamide + ?; human alpha-globulin + NAD+ -> nicotinamide + ?; human beta-globulin + NAD+ -> nicotinamide + ?; human gamma-globulin + NAD+ -> nicotinamide + ?; lysozyme + NAD+ -> nicotinamide + ?; ovalbumin + NAD+ -> nicotinamide + ?; polyarginine + NAD+ -> nicotinamide + ?; trypsin inhibitor + NAD+ -> nicotinamide + ?
Cofactors: NAD+
Activators (+): App(NH)p (10 mM, stimulates); ATP (half-maximal stimulation with 2.5 mM); GTP (10 mM, stimulates); Tetrapolyphosphate (10 mM, stimulates); tripolyphosphate (10 mM, stimulates)
Source tissue: erythrocyte
pH optimum: 8.5

Moss, J.; Osborne, J.C.; Stanley, S.J. Activation of an erythrocyte NAD:arginine ADP-ribosyltransferase by lysolecithin and nonionic and zwitterionic detergents (1984), Biochemistry, 23, 1353-1357.
Organisms: Meleagris gallopavo
Substrates and products: agmatine + NAD+ -> nicotinamide + ?
Cofactors: NAD+
Activators (+): CHAPS (enhances activity); CHAPS (activates); lysolecithin (stimulates 4-6fold in the order of declining effectiveness: C14, C12, C10, C8); Triton X-100 (enhances activity); Triton X-114 (enhances activity); Triton X-305 (enhances activity); Tween 20 (enhances activity)
KM: 0.014 mM for NAD+ (in presence of lysolecithin); 0.025 mM for NAD+ (in presence of NaCl); 1 mM for agmatine
Source tissue: erythrocyte

Osborne, J.C.; Stanley, S.J.; Moss, J. Kinetic mechanisms of two NAD:arginine ADP-ribosyltransferases: the soluble, salt-stimulated transferase from turkey erythrocytes and choleragen, a toxin from Vibrio cholerae (1985), Biochemistry, 24, 5235-5240.
Organisms: Meleagris gallopavo
Reaction and mechanism: NAD+ + L-arginine = nicotinamide + Nomega-(ADP-D-ribosyl)-L-arginine + H+ (rapid equilibrium random sequential mechanism)
Substrates and products: agmatine + NAD+ -> nicotinamide + ?
Cofactors: NAD+
Inhibitors (-): nicotinamide
Ki: 0.37 mM for nicotinamide
KM: 0.007 mM for NAD+; 0.26 mM for 1-(4-aminobutyl)guanidine
Source tissue: erythrocyte

West, R.E.; Moss, J. Amino acid specific ADP-ribosylation: specific NAD: arginine mono-ADP-ribosyltransferases associated with turkey erythrocyte nuclei and plasma membranes (1986), Biochemistry, 25, 8057-8062.
Organisms: Meleagris gallopavo
Substrates and products: agmatine + NAD+ -> nicotinamide + ?
Cofactors: NAD+
KM: 0.015 mM for NAD+ (NAD:arginine ADP-ribosyltransferase C); 2 mM for agmatine (NAD:arginine ADP-ribosyltransferase A)
Specific activity: 7.6 µmol/min/mg (NAD:arginine ADP-ribosyltransferase C)
Localisation: nucleus (98% of NAD:arginine ADP-ribosyltransferase A is located to the nucleus); plasma membrane (NAD:arginine ADP-ribosyltransferase C is enriched 11fold in membranes over nuclei)
Source tissue: erythrocyte
Molecular weight: 25500 Da (NAD:arginine ADP-ribosyltransferase A, gel filtration); 26000 Da (NAD:arginine ADP-ribosyltransferase C, gel filtration)
Purification: NAD:arginine ADP-ribosyltransferase A; NAD:arginine ADP-ribosyltransferase C

Taniguchi, M.; Tanigawa, Y.; Tsuchiya, M.; Mishima, K.; Obara, S.; Yamada, K.; Shimoyama, M. Arginine-specific ADP-ribosyltransferase from rabbit skeletal muscle sarcoplasmic reticulum is solubilized as the active form with trypsin: partial purification and characterization (1989), Biochem. Biophys. Res. Commun., 164, 128-133.
Organisms: Oryctolagus cuniculus
Inhibitors (-): dithiothreitol (20% inhibition by 5 mM, 25% inhibition by 10 mM)
KM: 0.1 mM for NAD+
Localisation: sarcoplasmic reticulum
Source tissue: skeletal muscle
Purification: partial

Peterson, J.E.; Larew, J.S.A.; Graves, D.J. Purification and partial characterization of arginine-specific ADP-ribosyltransferase from skeletal muscle microsomal membranes (1990), J. Biol. Chem., 265, 17062-17069.
Organisms: Oryctolagus cuniculus
Substrates and products: L-arginine methyl ester + NAD+ -> nicotinamide + Nomega-(ADP-D-ribosyl)-L-arginine
Inhibitors (-): 2-mercaptoethanol (marked decrease in activity, NAD+ and dithiothreitol protects)
Localisation: microsome
Source tissue: skeletal muscle
Subunits: x * 39000, enzyme type alpha, SDS-PSGE; x * 38500, enzyme type beta, SDS-PAGE
Molecular weight: 38500 Da (x * 38500, enzyme type beta, SDS-PAGE); 39000 Da (x * 39000, enzyme type alpha, SDS-PSGE)
Purification: enzyme type alpha and enzyme type beta

Zolkiewska, A.; Nightingale M.S.; Moss, J. Molecular characterization of NAD:arginine ADP-ribosyltransferase from rabbit skeletal muscle (1992), Proc. Natl. Acad. Sci. USA, 89, 11352-11356.
Organisms: Oryctolagus cuniculus
Specific activity: 14 µmol/min/mg
Localisation: membrane (associated with)
Source tissue: skeletal muscle
Subunits: x * 36134, calculation from nucleotide sequence
Molecular weight: 36134 Da (x * 36134, calculation from nucleotide sequence)
Cloning: expression in Escherichia coli

Skorko, R.; Zillig, W.; Rohrer, H.; Mailhammer, R. Purification and properties of the NAD+: protein ADP-ribosyltransferase responsible for the T4-phage-induced modification of the alpha subunit of DNA-dependent RNA polymerase of Escherichia coli (1977), Eur. J. Biochem., 79, 55-66.
Organisms: Tequatrovirus T4
Substrates and products: polyarginine + NAD+ => nicotinamide + ?; RNA polymerase + NAD+ => ? (alpha-subunit of RNA polymerase; product: the amino acid carrying the ADP-ribosyl residue appears to be arginine)
Inhibitors (-): AMP (7.8 mM, decreases activity to 78% of the uninhibited control); nicotinamide
Ki: 4 mM for nicotinamide
KM: 0.0143 mM for NAD+
Molecular weight: 26000 Da (gel filtration)
pH optimum: 7.5
pH range: 6-9 (pH 6: about 50% of maximal activity, pH 9: about 80% of maximal activity)
Temperature optimum: 20 °C
Temperature range: 20-37 °C (20°C: optimum, 37°C: about 35% of maximal activity)
Stability: unstable during dialysis, loss of activity can be strongly reduced by using buffers containing 40% glycerol

Goff, C.G. Coliphage-induced ADP-ribosylation of Escherichia coli RNA polymerase (1984), Methods Enzymol., 106, 418-429.
Organisms: Tequatrovirus T4
Substrates and products: lysozyme + NAD+ -> nicotinamide + ?; RNA polymerase + NAD+ -> ? (E. coli RNA polymerase)
Inhibitors (-): nicotinamide

Soman, G.; Miller, J.F.; Graves, D. Use of guanylhydrazones as substrates for guanidine-specific mono-ADP-ribosyltransferases (1984), Methods Enzymol., 106, 403-410.
Organisms: Meleagris gallopavo, Oryctolagus cuniculus
Substrates and products: p-nitrobenzylidine aminoguanidine + NAD+ -> nicotinamide + mono-ADP-ribosylated p-nitrobenzylidine aminoguanidine [Meleagris gallopavo, Oryctolagus cuniculus]
Specific activity: easy assay procedure [Oryctolagus cuniculus]
Source tissue: erythrocyte [Meleagris gallopavo]; skeletal muscle [Meleagris gallopavo, Oryctolagus cuniculus]

McMahon, K.K.; Piron, K.J.; Ha, V.T.; Fullerton, A.T. Developmental and biochemical characteristics of the cardiac membrane-bound arginine-specific mono-ADP-ribosyltransferase (1993), Biochem. J., 293, 789-793.
Organisms: Canis sp., Coturnix sp., Mus musculus, Oryctolagus cuniculus, Rattus norvegicus, Sus scrofa
Substrates and products: NAD+ + protein L-arginine -> nicotinamide + Nomega-(ADP-D-ribosyl)-protein-L-arginine [Rattus norvegicus]
KM: 0.33 mM for NAD+ [Rattus norvegicus]
Localisation: membrane (anchored to membranes by glycosylphosphatidylinositol) [Mus musculus, Rattus norvegicus, Oryctolagus cuniculus]
Source tissue: heart [Mus musculus, Rattus norvegicus]
pH optimum: 7-7.5 [Rattus norvegicus]; 7-8.5 [Coturnix sp.]

Shimoyama, M.; Tsuchiya, M.; Hara, N.; Yamada, K.; Osago, H. Molecular cloning and characterization of arginine-specific ADP-ribosyltransferases from chicken bone marrow cells (1997), Adv. Exp. Med. Biol., 419, 137-144.
Organisms: Gallus gallus
Metals and ions: NaCl (activates AT2 transferase)
Activators (+): 2-mercaptoethanol (required by AT1 transferase, activates AT2 transferase)
Inhibitors (-): NaCl (inhibits AT1 transferase)
Source tissue: bone marrow; erythrocyte (very low activity); heart (low activity); leukocyte (high activity); liver; lung; skeletal muscle (low activity); spleen
Subunits: x * 35318, AT1 transferase, calculation from nucleotide sequence; x * 34000, AT2 transferase, SDS-PAGE; x * 32000, AT1 transferase, SDS-PAGE
Molecular weight: 32000 Da (x * 32000, AT1 transferase, SDS-PAGE); 34000 Da (x * 34000, AT2 transferase, SDS-PAGE); 35318 Da (x * 35318, AT1 transferase, calculation from nucleotide sequence)
Cloning: in COS 7 cells transiently transfected with AT1 cDNA activity is detected in the culture medium. In COS 7 cells transfected with AT2 CDNA activity is found in both culture medium and cell lysate

Kanaitsuka, T.; Bortell, R.; Stevens, L.A.; Moss, J.; Sardinha, D.; Rajan, T.V.; Zipris, D.; Mordes, J.P.; Greiner, D.L.; Rossini, A.A. Expression in BALB/c and C57BL/6 mice of Rt6-1 and Rt6-2 ADP-ribosyltransferases that differ in enzymic activity (1997), J. Immunol., 159, 2741-2749.
Organisms: Mus musculus, Rattus norvegicus
Source tissue: intestine [Mus musculus]; lung [Mus musculus]; spleen [Mus musculus]; T-lymphocyte [Rattus norvegicus]; T-lymphocyte (surface of mature T-lymphocytes) [Mus musculus]; thymus [Mus musculus]
Cloning: At6-1 and RT6-2 cDNA [Mus musculus]

Rigby, M.R.; Bortell, R.; Stevens, L.A.; Moss, J.; Kanaitsuka, T.; Shigeta, H.; Mordes, J.P.; Greiner, D.L.; Rossini, A.A. Rat RT6.2 and mouse Rt6 locus 1 are NAD+:arginine ADP ribosyltransferases with auto-ADP ribosylation activity (1996), J. Immunol., 156, 4259-4265.
Organisms: Mus musculus, Rattus norvegicus
Natural substrates and products: the enzyme might be involved in regulating T cell and immune system activity [Mus musculus]
Substrates and products: histone + NAD+ -> nicotinamide + ? [Mus musculus]; enzyme catalyzes auto-ADP ribosylation [Mus musculus]

Braren, R.; Glowacki, G.; Nissen, M.; Haag, F.; Koch-Nolte, F. Molecular characterization and expression of the gene for mouse NAD+:arginine ecto-mono(ADP-ribosyl)transferase, Art1 (1998), Biochem. J., 336, 561-568.
Organisms: Mus musculus
Localisation: membrane
Source tissue: fetus (low level); heart; liver (low level); lung (low level); skeletal muscle; spleen (low level)
Cloning: expression of Art 1 in 293T cells as a recombinant fusion protein with the Fc portion of human IgG1

Ganesan, A.K.; Mende-Mueller, L.; Selzer, J.; Barbieri, J.T. Pseudomonas aeruginosa exoenzyme S, a double ADP-ribosyltransferase, resembles vertebrate mono-ADP-ribosyltransferases (1999), J. Biol. Chem., 274, 9503-9508.
Organisms: Pseudomonas aeruginosa
Substrates and products: Ras + NAD+ -> nicotinamide + ? (ADP-ribosylation of Ras at Arg41 and Arg 128. The double mutant RasR141K/R128K is ribosylated at an alternative sitem Arg135)

Okazaki, I.J.; Kim, H.J.; Moss, J. Cloning and characterization of a novel membrane-associated lymphocyte NAD:arginine ADP-ribosyltransferase (1996), J. Biol. Chem., 271, 22052-22057.
Organisms: Gallus gallus, Homo sapiens, Oryctolagus cuniculus, Mus musculus
Substrates and products: agmatine + NAD+ -> nicotinamide + ? [Gallus gallus, Homo sapiens, Mus musculus]
Localisation: membrane [Gallus gallus]; membrane (Yac-2 enzyme is membrane-bound but appears not to be glycosylphosphatidylinositol-anchored) [Mus musculus]; membrane (glycosylphosphatidylinositol-anchored membrane protein) [Homo sapiens, Oryctolagus cuniculus, Mus musculus]; Yac-1 enzyme may have a signal peptide and may be secreted [Mus musculus]
Source tissue: erythrocyte [Gallus gallus]; lymphoma cell [Mus musculus]
Cloning: Yac-1 and Yac-2 enzymes are expressed as glutathione S-transferase fusion proteins in Escherichia coli [Mus musculus]

Jones, E.M.; Baird, A. Cell-surface ADP-ribosylation of fibroblast growth factor-2 by an arginine-specific ADP-ribosyltransferase (1997), Biochem. J., 323, 173-177.
Organisms: Bos taurus, Homo sapiens
Natural substrates and products: FGF-2 + NAD+ -> ? (ADP-ribosylation of FGF-2 may provide an additional level of control of FGF-2 activity) [Homo sapiens, Bos taurus]
Substrates and products: basic fibroblast growth factor FGF-2 + NAD+ -> nicotinamide + ? [Homo sapiens, Bos taurus]
Activators (+): heparin [Homo sapiens, Bos taurus]; NAD+ (excess) [Homo sapiens, Bos taurus]
Source tissue: aortic endothelium (aortic arch endothelium) [Bos taurus]; hepatoma cell [Homo sapiens]

Donnelly, L.E.; Rendell, N.B.; Murray, S.; Allport, J.R.; Lo, G.; Kefalas, P.; Taylor, G.W.; MacDermot, J. Arginine-specific mono(ADP-ribosyl)transferase activity on the surface of human polymorphonuclear neutrophil leukocytes (1996), Biochem. J., 315, 635-641.
Organisms: Homo sapiens
Substrates and products: agmatine + NAD+ -> nicotinamide + ?; diethylamino-(benzylidineamino)guanidine + NAD+ -> nicotinamide + ?
KM: 0.1 mM for NAD+
Localisation: membrane (the enzyme is likely to be linked to the cell surface via a glycosylphosphatidylinositol)
Source tissue: polymorphonuclear leukocyte

Ohno, T.; Badruzzaman, M.; Nishikori, Y.; Tsuchiya, M.; Jidoi, J.; Shimoyama, M. vortex-mixing-induced inactivation of arginine-specific ADP-ribosyltransferase activity and re-activation of the less-active form by dithiothreitol plus NaCl under anaerobic conditions (1994), Biochem. Mol. Biol. Int., 32, 213-220.
Organisms: Gallus gallus
Activators (+): more than 85% of the enzyme activity is lost within 1 min Vortex-mixing at room temperature of dilute enzyme. When the less-active form of the enzyme is treated with 10 mM dithiothreitol plus 0.2 M NaCl under anaerobic conditions, more than 50% of the enzyme activity is restored
Source tissue: granulocyte (peripheral polymorphonuclear)
Stability: more than 85% of the enzyme activity is lost within 1 min Vortex-mixing at room temperature of dilute enzyme. When the less-active form of the enzyme is treated with 10 mM dithiothreitol plus 0.2 M NaCl under anaerobic conditions, more than 50% of the enzyme activity is restored

Terashima, M.; Shimoyama, M. ADP-ribosylation of A1 peptide of cholera toxin by chicken arginine-specific ADP-ribosyltransferase with a concomitant increase in ADP-ribosyltransferase activity of the peptide (1993), Biomed. Res., 14, 329-335.
Organisms: Gallus gallus
Substrates and products: A1 peptide of cholera toxin + NAD+ -> nicotinamide + ? (four mol of ADP-ribose are incorporated into 1 mol of A1 peptide. Modification of the A1 peptide increases its enzymatic activity up to 4fold)

Moss, J.; Balducci, E.; Cavanaugh, E.; Kim, H.J.; Konczalik, P.; Lesma, E.A.; Okazaki, I.J.; Park, M.; Shoemaker, M.; Stevens, L.A.; Zolkiewska, A. Characterization of NAD:arginine ADP-ribosyltransferases (1999), Mol. Cell. Biochem., 193, 109-113.
Organisms: Homo sapiens, Mus musculus, Rattus norvegicus
Localisation: the enzyme displays a hydrophobic amino terminus consistent with a signal sequence, but lacks a hydrophobic signal sequence at its carboxyl terminus suggesting that the protein is destined for export [Mus musculus]
Source tissue: lymphoma cell [Mus musculus]; skeletal muscle [Mus musculus, Homo sapiens]; spleen [Mus musculus, Homo sapiens]; testis [Homo sapiens]
Cloning: ART5 [Mus musculus]

Davis, T.; Sabir, J.S.M.; Tavassoli, M.; Shall, S. Purification, characterization, and molecular cloning of a chicken erythroblast mono(ADP-ribosyl)transferase (1997), Adv. Exp. Med. Biol., 419, 145-154.
Organisms: Gallus gallus
Substrates and products: histone + NAD+ -> nicotinamide + ?; polyarginine + NAD+ -> nicotinamide + ?
Inhibitors (-): 1,2-naphthoquinone; 1,4-Naphthoquinone; 4-amino-1-naphthol; 5,8-Dihydroxy-1,4-naphthoquinone
Ki: 0.0049 mM for 1,4-Naphthoquinone
KM: 0.13 mM for NAD+
Source tissue: erythroblast; erythrocyte
Subunits: monomer (1 * 28000, SDS-PAGE)
Molecular weight: 27500 Da (gel filtration); 28000 Da (1 * 28000, SDS-PAGE)
pH optimum: 8
Cloning: expression in Escherichia coli

Wang, J.; Nemoto, E.; Dennert, G. Regulation of cytotoxic T cell functions by a GPI-anchored ecto-ADP-ribosyltransferase (1997), Adv. Exp. Med. Biol., 419, 191-201.
Organisms: Mus musculus
Natural substrates and products: regulation of cytotoxic T cell functions

Tsuchiya, M.; Osago, H.; Yamada, K.; Shimoyama, M. A newly identified glycosylphosphatidylinositol-anchored arginine-specific ADP-ribosyltransferase in chicken spleen (1997), Adv. Exp. Med. Biol., 419, 245-248.
Organisms: Gallus gallus
Localisation: membrane (anchored to membranes by glycosylphosphatidylinositol)
Source tissue: spleen
Post-translational modification: glycoprotein (N-glycosyl modification)
Subunits: x * 44000, SDS-PAGE under reducing conditions; x * 42000, SDS-PAGE under non-reducing conditions
Molecular weight: 42000 Da (x * 42000, SDS-PAGE under non-reducing conditions); 44000 Da (x * 44000, SDS-PAGE under reducing conditions)

Okazaki, I.J.; Kim, H.J.; Moss, J. Molecular cloning and characterization of lymphocyte and muscle ADP-ribosyltransferases (1997), Adv. Exp. Med. Biol., 419, 129-136.
Organisms: Homo sapiens, Mus musculus, Oryctolagus cuniculus
Natural substrates and products: enzyme is involved in posttranslational modification of proteins [Mus musculus, Homo sapiens, Oryctolagus cuniculus]; involved in immune regulation [Mus musculus]
Substrates and products: agmatine + NAD+ -> nicotinamide + ? [Mus musculus]; in contrast to Yac-1, the Yac-2 enzyme has significant NAD glycohydrolase activity and may preferentially hydrolyze NAD+ [Mus musculus]
KM: 0.118 mM for NAD+ (reaction with 20 mM agmatine, enzyme Yac-1) [Mus musculus]; 0.142 mM for NAD+ (reaction with 20 mM agmatine, enzyme Yac-2) [Mus musculus]; 9.4 mM for agmatine (enzyme Yac-1) [Mus musculus]; 15 mM for 1-(4-aminobutyl)guanidine (enzyme Yac-2) [Mus musculus]
Localisation: membrane (Yac-1 enzyme is anchored to membranes by glycosylphosphatidylinositol) [Mus musculus]; membrane (Yac-2 enzyme is membrane-bound but appears not to be glycosylphosphatidylinositol-anchored) [Mus musculus]; membrane (anchored to membranes by glycosylphosphatidylinositol) [Mus musculus, Homo sapiens, Oryctolagus cuniculus]
Source tissue: lymphocyte [Mus musculus]; skeletal muscle [Mus musculus, Homo sapiens, Oryctolagus cuniculus]

Hara, N.; Badruzzaman, M.; Sugae, T.; Shimoyama, M.; Tsuchiya, M. Mouse Rt6.1 is a thiol-dependent arginine-specific ADP-ribosyltransferase cysteine 201 confers thiol sensitivity on the enzyme (1999), Eur. J. Biochem., 259, 289-294.
Organisms: Mus musculus
Activators (+): dithiothreitol (activity of RT6.1 increases fivefold, no effect on activity of RT6.2. Cys201 confers thiol sensitivity)
Inhibitors (-): NEM (inhibition of RT6.1, no affect on Rt6.2 and Glu207 mutant of RR6.1)
Localisation: membrane (anchored to membranes by glycosylphosphatidylinositol)
Source tissue: splenocyte (from BALB/c mouse)
Variants: C201F (mutant enzyme of RT6.1, mutant enzyme loses thiol-dependency); C80S (mutant enzyme of RT6.1 remains thiol-dependent)

Taniguchi, M.; Tsuchiya, M.; Shimoyama, M. Comparison of acceptor protein specificities on the formation of ADP-ribose.acceptor adducts by arginine-specific ADP-ribosyltransferase from rabbit skeletal muscle sarcoplasmic reticulum with those of the enzyme from chicken peripheral polymorphonuclear cells (1993), Biochim. Biophys. Acta, 1161, 265-271.
Organisms: Gallus gallus, Oryctolagus cuniculus
Substrates and products: actin + NAD+ -> nicotinamide + ? (no activity with the enzyme from skeletal muscle sarcoplasmic reticulum) [Oryctolagus cuniculus]; actin + NAD+ -> nicotinamide + ? (alpha-actin and beta/gamma-actin) [Gallus gallus]; casein + NAD+ -> nicotinamide + ? [Gallus gallus]; P33 + NAD+ -> nicotinamide + ? (preferential endogenous acceptor) [Gallus gallus]; P33 + NAD+ -> nicotinamide + ? (no activity with the enzyme from skeletal muscle sarcoplasmic reticulum) [Oryctolagus cuniculus]; polyarginine + NAD+ -> nicotinamide + ? [Gallus gallus, Oryctolagus cuniculus]
Activators (+): DNA (enhances activity) [Gallus gallus]
Inhibitors (-): K2HPO4 (IC50: 50 mM) [Gallus gallus]; K2HPO4 (IC50: 40 mM) [Oryctolagus cuniculus]; NaCl (IC50: 50 mM) [Gallus gallus]; NaCl (IC50: 100 mM) [Oryctolagus cuniculus]; novobiocin (IC50: 0.2 mM) [Gallus gallus]; novobiocin (IC50: 0.4 mM) [Oryctolagus cuniculus]
IC50: 0.2 mM for novobiocin (IC50: 0.2 mM) [Gallus gallus]; 0.4 mM for novobiocin (IC50: 0.4 mM) [Oryctolagus cuniculus]; 40 mM for K2HPO4 (IC50: 40 mM) [Oryctolagus cuniculus]; 50 mM for NaCl (IC50: 50 mM) [Gallus gallus]; 50 mM for K2HPO4 (IC50: 50 mM) [Gallus gallus]; 100 mM for NaCl (IC50: 100 mM) [Oryctolagus cuniculus]
KM: 0.2 mM for NAD+ [Gallus gallus, Oryctolagus cuniculus]
Specific activity: 1.32 µmol/min/mg [Oryctolagus cuniculus]
Localisation: sarcoplasmic reticulum [Oryctolagus cuniculus]
Source tissue: granulocyte (peripheral polymorphonuclear) [Gallus gallus]; skeletal muscle [Gallus gallus, Oryctolagus cuniculus]
Subunits: x * 40000, SDS-PAGE [Oryctolagus cuniculus]; x * 27500, SDS-PAGE [Oryctolagus cuniculus]
Molecular weight: 27500 Da (x * 27500, SDS-PAGE) [Oryctolagus cuniculus]; 40000 Da (x * 40000, SDS-PAGE) [Oryctolagus cuniculus]
pH optimum: 9 [Gallus gallus, Oryctolagus cuniculus]

Sakurai, J.; Nagahama, M.; Hisatsune, J.; Katunuma, N.; Tsuge, H. Clostridium perfringens i-toxin, ADP-ribosyltransferase: structure and mechanism of action (2003), Adv. Enzyme Regul., 43, 361-377.
Organisms: Clostridium perfringens
Substrates and products: NAD+ + non-muscle actin from human platelets -> nicotinamide + (ADP-D-ribosyl)-non-muscle actin from human platelets; NAD+ + rabbit muscle actin -> nicotinamide + (ADP-D-ribosyl)-rabbit muscle actin
KM: 0.22 mM for NAD+ (ADP-ribosyltransferase activity, mutant enzyme F349A, cosubstrate: non-muscle actin from human platelets); 0.58 mM for NAD+ (ADP-ribosyltransferase activity, mutant enzyme N255A, cosubstrate: non-muscle actin from human platelets); 0.69 mM for NAD+ (ADP-ribosyltransferase activity, mutant enzyme F349A, cosubstrate: rabbit muscle actin); 0.77 mM for NAD+ (ADP-ribosyltransferase activity, wild-type enzyme, cosubstrate: non-muscle actin from human platelets); 0.92 mM for NAD+ (ADP-ribosyltransferase activity, mutant enzyme Y246A, cosubstrate: non-muscle actin from human platelets); 0.93 mM for NAD+ (ADP-ribosyltransferase activity, mutant enzyme Y246A, cosubstrate: rabbit muscle actin); 1.28 mM for NAD+ (ADP-ribosyltransferase activity, wild-type enzyme, cosubstrate: rabbit muscle actin); 4.48 mM for NAD+ (ADP-ribosyltransferase activity, mutant enzyme N255A, cosubstrate: rabbit muscle actin); 8.67 mM for NAD+ (ADP-ribosyltransferase activity, mutant enzyme Y251A, cosubstrate: non-muscle actin from human platelets)
kcat: 0.000067 s-1 for NAD+ (ADP-ribosyltransferase activity, mutant enzyme F349A, cosubstrate: non-muscle actin from human platelets); 0.00012 s-1 for NAD+ (ADP-ribosyltransferase activity, mutant enzyme F349A, cosubstrate: rabbit muscle actin); 0.00015 s-1 for NAD+ (ADP-ribosyltransferase activity, mutant enzyme Y246A, cosubstrate: rabbit muscle actin); 0.00133 s-1 for NAD+ (ADP-ribosyltransferase activity, mutant enzyme Y246A, cosubstrate: non-muscle actin from human platelets); 0.00133 s-1 for NAD+ (ADP-ribosyltransferase activity, mutant enzyme Y251A, cosubstrate: non-muscle actin from human platelets); 0.00183 s-1 for NAD+ (ADP-ribosyltransferase activity, mutant enzyme N255A, cosubstrate: non-muscle actin from human platelets); 0.0062 s-1 for NAD+ (ADP-ribosyltransferase activity, wild-type enzyme, cosubstrate: non-muscle actin from human platelets); 0.01 s-1 for NAD+ (ADP-ribosyltransferase activity, wild-type enzyme, cosubstrate: rabbit muscle actin); 0.014 s-1 for NAD+ (ADP-ribosyltransferase activity, mutant enzyme N255A, cosubstrate: rabbit muscle actin)
Variants: E301A (no NADase activity detected); F349A (the ratio of turnover-number to Km-value in the NADase reaction is 1% of the wild-type ratio. The ratio of turnover-number to Km-value in the ADP-ribosyltransferase activity is 1.9% of the wild-type ratio with rabbit muscle actin as substrate and 4% of the wild-type ratio with non-muscle actin from human platelets as substrate); F349Y (the ratio of turnover-number to Km-value in the NADase reaction is 110% of the wild-type ratio); N255A (the ratio of turnover-number to Km-value in the NADase reaction is 90% of the wild-type ratio. The ratio of turnover-number to Km-value in the ADP-ribosyltransferase activity is 20% of the wild-type ratio with rabbit muscle actin as substrate and 77% of the wild-type ratio with non-muscle actin from human platelets as substrate); R352A (no ADP-ribosyltransferase activity with rabbit muscle actin and non-muscle actin from human platelets); R352A (the ratio of turnover-number to Km-value in the NADase reaction is 2% of the wild-type ratio, no activity); Y246A (the ratio of turnover-number to Km-value in the NADase reaction is 90% of the wild-type ratio. The ratio of turnover-number to Km-value in the ADP-ribosyltransferase activity is 1.9% of the wild-type ratio with rabbit muscle actin as substrate and 19% of the wild-type ratio with non-muscle actin from human platelets as substrate); Y251A (the ratio of turnover-number to Km-value in the NADase reaction is 10% of the wild-type ratio); Y251F (the ratio of turnover-number to Km-value in the NADase reaction is 40% of the wild-type ratio)
Crystal structure: structure of the Ia complex with NADH at 1.8 A. Vapor diffusion method

Enzyme: EC 2.4.2.31: NAD+-protein-arginine ADP-ribosyltransferase.
Class: Transferases > Glycosyltransferases > Pentosyltransferases
Synonyms: (adenosine diphosphoribose)transferase, nicotinamide adenine dinucleotide-arginine, ADP-ribosyl-acceptor hydrolase 1, ADP-ribosyltransferase, ADP-ribosyltransferase-2, ADPRT, alloantigen Rt6.1 , alloantigen Rt6.2 , ALT, arginine ADP-ribosyltransferase 1, arginine specific ADP-ribosyltransferase, arginine specific mono-ADP-ribosyltransferase, arginine-specific adenosine diphosphateribosyltransferase 1, arginine-specific ADP-ribosyltransferase, arginine-specific ADP-ribosyltransferase 1, arginine-specific ADP-ribosytransferases 1, arginine-specific mono-ADP-ribosyltransferase, arginine-specific mono-ADP-ribosyltransferase A, ARH1, ART, ART1, ART2, ART3, ART4, ART5, Art7.1, Art7.2, ARTC1, ARTD15, ARTD15/PARP16, asparagine-specific ADP-ribosyltransferase, AT1 , AT2 , cARTC2.1, cholera toxin, cholix toxin, Dombrock blood group carrier molecule , exoenzyme C3, glycosylphosphatidylinositol-anchored arginine-specific ADP-ribosyltransferase7.1, MART-A, mono(ADP-ribosyl)transferase , mono-ADP-ribosyl-arginine hydrolase, mono-ADP-ribosyltransferase, mono-ADP-ribosyltransferase A, NAD(P)+-arginine ADP-ribosyltransferase, NAD+:arginine ADP-ribosyltransferase, NAD+:arginine ecto-mono(ADP-ribosyl)transferase, NAD+:L-arginine ADP-D-ribosyltransferase, NAD-arginine ADP-ribosyltransferase, NAD-arginine mono-ADP-ribosyltransferase B, NAD-dependent ADPribosyltransferase, NAD:arginine ADP-ribosyltransferase, NAD:arginine ADP-ribosyltransferase B, NarE, PARP16/ARTD15, RT6, RT6.1, RT6.2, T-cell surface protein Rt6.1 , T-cell surface protein Rt6.2 , Vis toxin
BRENDA pathways: NAD metabolism
Peterson 1990, Protein: 2 enzyme forms: enzyme type alpha and enzyme type beta
Skorko 1977, Protein: Escherichia coli B/r infected with phage T4
Shimoyama 1997, Protein: 2 enzyme forms: AT1 and AT2
Okazaki 1996, Protein: Art5 (P70352) [Mus musculus]
Sakurai 2003, Names used: ARTase; i-toxin